Regulon: SAM_alpha regulon
Species: Agrobacterium tumefaciens str. C58 (Cereon)
Database: RegPrecise 3
Biological process: Methionine biosynthesis
Effector: S-adenosylmethionine
Regulator family: RF00521
Regulog: SAM_alpha - Rhizobiales
Regulator type: RNA regulatory element
Size: 2 genes in 2 operons
Method: comparative genomics reconstruction; positions are relative to the first gene's start codon

Regulated operons:
Operon metY
  Element: AAGCTTATCCCGTGG... at -123 (score 80.2)
  metY (Atu0432): O-succinylhomoserine sulfhydrylase (EC 2.5.1.48) / O-acetylhomoserine sulfhydrylase (EC 2.5.1.49)
Operon metA
  Element: AACGCCTCAGTGGTG... at -159 (score 71.2)
  metA (Atu2718): Homoserine O-succinyltransferase (EC 2.3.1.46)
